Reaction: 3-Prime-Ribonucleoside-Monophosphates (MNXM484541) = H2O (WATER)
Not balanced or not checked.
Compounds:
- 3-Prime-Ribonucleoside-Monophosphates (MNXM484541; seedM:cpd22057), C5H8O7P*, charge -2, SMILES [*][C@@H]1O[C@H](CO)[C@@H](OP(=O)([O-])[O-])[C@H]1O
- H2O (WATER; mnx:WATER), H2O, charge 0, SMILES [H]O[H]

The same reaction in each source database:
- ModelSEED: H2O = 3-Prime-Ribonucleoside-Monophosphates

Names: spleen phosphodiesterase; 3'-exonuclease; 3'-nucleotide phosphodiesterase; 3.1.16.1-RXN.c; phosphodiesterase II; spleen exonuclease
EC numbers: 3.1.16.1 (spleen exonuclease)
Source identifiers: ModelSEED rxn17802
MetaNetX MNXR174249
